EC 4.2.2.3: mannuronate-specific alginate lyase (BRENDA) (part 1 of 9)
Reaction: R2-beta-D-mannuronic acid-R1 = R2-OH + 4-deoxy-alpha-L-erythro-hex-4-enopyranuronosyl-R1
Class: Lyases > Carbon-oxygen lyases > Acting on polysaccharides
Synonyms: More, lyase, alginate, alginate lyase I, poly(mana)alginate lyase, EC 4.2.99.4, poly(beta-D-1,4-mannuronide) lyase, SP2, AlgL, alginate lyase VI, mannuronate alginate lyase, Lysis protein, Poly(beta-D-mannuronate) lyase, Poly(mana) alginate lyase, poly(1,4-beta-D-mannuronide) lyase, alginate lyase1-III, ALYIII, alginate lyase, AlgE7, AAlyase, A1-III, ALY, alginase I, CL2, Alg-A, poly(M)lyase, oligoalginate lyase, alginate lyase A1-II', AlyVI, (poly alpha-l-guluronate) lyase, ALY-1, A1-IV', protein PA1167, alginate lyase A1-II, alginate lyase AlyPEEC, Atu3025, alginate lyase Atu3025, exotype alginate lyase, HdAlex, AL2, A1m, ALG-5, A1 alginate lyase, A1-II, HdAly, alyPEEC, AlyA1, AlyA2, AlyA3, A9mL, A1mU, A9mT, A9mC, PM lyase, AlyPI, polymannuronate lyase, poly(M) lyase, Aly35, Aly32, Aly28, Aly-SJ02, AlyA, alg, AkAly30, Aly33, MJ-3 alginate lyase, endolytic polymannuronate lyase, endolytic poly(M) lyase, lyase AlyA, alginate lyase A, alginate lyase B, alginate lyase C, AlgB, Aly1, Alg2A, AlyDW11, AlyA5, AlyV5, polyMG-specific alginate lyase, KJ-2 alginate lyase, Alg17C, Alg7D, endo-type alginate lyase, LbAly28, M block-specific polymannuronate lyase, alginate lyase A1-III, PL-5 alginate lyase, hdalex-1, Oal17A, AXE80_11190, AlyQ, WP_053404615, Aly30, Aly7B, AlgI, V12B01_24254, AlyB, V12B01_24259, AlgA, AlyPM, Aly2, MY04_2544, NIS_0185
KEGG pathways: Fructose and mannose metabolism
MetaCyc pathways: alginate degradation

Davidson, I.W.; Lawson, C.J.; Sutherland, I.W. An alginate lysate from Azotobacter vinelandii phage (1977), J. Gen. Microbiol., 98, 223-229.
Organisms: Azotobacter vinelandii, Azotobacter vinelandii phage
Protein: distinct from the enzyme from the host organism [Azotobacter vinelandii phage]
Substrates and products: alginate -> oligouronides [Azotobacter vinelandii]; alginate -> oligouronides (product: a series of oligouronides each containing a terminal 4-deoxy-alpha-L-erythrohex-4-enopyranuronosyl residue) [Azotobacter vinelandii phage]
KM: 0.94 mM for alginate (bacterial alginate containing 25.5% mannuronic acid, determined on the basis of polymeric mannuronic acid available in the substrate) [Azotobacter vinelandii phage]; 1.05 mM for alginate (algal alginate containing 31.5% mannuronic acid, determined on the basis of polymeric mannuronic acid available in the substrate) [Azotobacter vinelandii phage]; 1.09 mM for alginate (bacterial alginate containing 55% mannuronic acid, determined on the basis of polymeric mannuronic acid available in the substrate) [Azotobacter vinelandii phage]; 1.28 mM for alginate (algal alginate containing 48% mannuronic acid, determined on the basis of polymeric mannuronic acid available in the substrate) [Azotobacter vinelandii phage]
Molecular weight: 30000-35000 Da [Azotobacter vinelandii phage]; 50000 Da (gel filtration) [Azotobacter vinelandii]
pH optimum: 7.7 [Azotobacter vinelandii phage]
pH range: 7-8.5 (pH 7.0: about 50% of maximal activity, pH 8.5: about 40% of maximal activity) [Azotobacter vinelandii phage]
Storage: -20°C, 3 months, stable [Azotobacter vinelandii phage]; -20°C, rapid loss of activity [Azotobacter vinelandii]

Doubet, R.S.; Quatrano, R.S. Properties of alginate lyases from marine bacteria (1984), Appl. Environ. Microbiol., 47, 699-703.
Organisms: uncultured marine bacterium
Substrates and products: alginate -> oligouronides (cleavage of mannuronate blocks in exo manner, 11fold preference for mannuronate blocks over guluronate blocks); alginate -> oligouronides (high-molecular weight alginate)
Localisation: cell bound; extracellular
Source tissue: culture medium
Subunits: x * 35000, SDS-PAGE
Molecular weight: 35000 Da (x * 35000, SDS-PAGE); 100000 Da (gel filtration)

Maramatsu, T.; Egawa, K. Isozymes of alginate lyase in the mid-gut gland of Turbo cornutus (1980), Agric. Biol. Chem., 44, 2587-2594.
Organisms: Turbo cornutus
Protein: enzyme form SP2
Substrates and products: alginate -> oligouronides (high affinity towards mannuronate-rich domains; product: unsaturated oligomers mostly composed of mannuronic acid as final product)
Source tissue: hepatopancreas
Subunits: monomer (1 * 32000, SDS-PAGE)
Molecular weight: 25000 Da (gel filtration); 32000 Da (1 * 32000, SDS-PAGE)
pH optimum: 9.4
pH stability: 7 (optimal stability)
Purification: enzyme form SP2

Shimokawa, T.; Yoshida, S.; Takeuchi, T.; Murata, K.; Kobayashi, H.; Kusakabe, I. Purification and characterization of extracellular poly(beta-D-1,4-mannuronide) lyase from Dendryphiella salina IFO 32139 (1997), Biosci. Biotechnol. Biochem., 61, 636-640.
Organisms: Paradendryphiella salina
Protein: IFO 32139
Substrates and products: polymannuronate -> 4,5-unsaturated oligomannuronic acids (product: production of a wide range of 4,5-unsaturated oligomannuronic acids, that are further degraded to unsaturated monomer and dimer as final products)
Metals and ions: Al3+ (stimulates); Ca2+ (stimulates); Cd2+ (stimulates); Fe2+ (stimulates); Mg2+ (stimulates); Mn2+ (stimulates); Zn2+ (stimulates)
Inhibitors (-): Hg2+; N-bromosuccinimide
Specific activity: 2.86 µmol/min/mg
Localisation: extracellular
Subunits: monomer (1 * 35000, SDS-PAGE)
Molecular weight: 35000 Da (1 * 35000, SDS-PAGE); 36000 Da (gel filtration)
pH optimum: 5
pH range: 4-6 (pH 4.0: about 25% of maximal activity, pH 6.0: about 55% of maximal activity)
Temperature optimum: 45 °C
Temperature range: 20-50 °C (20°C: about 60% of maximal activity, 50°C: about 40% of maximal activity)
pH stability: 4-10 (stable)
Thermal stability: 45 °C (stable below)

Nakagawa, A.; Ozaki, T.; Chubachi, K.; Hosoyama, T.; Okubo, T.; Iyobe, S.; Suzuki, T. An effective method for isolating alginate lyase-producing Bacillus sp. ATB-1015 strain and purification and characterization of the lyase (1998), J. Appl. Microbiol., 84, 328-335.
Organisms: Bacillus sp. (in: Bacteria), Bacillus sp. (in: Bacteria) ATB-1015
Protein: ATB-1015 [Bacillus sp. (in: Bacteria), Bacillus sp. (in: Bacteria) ATB-1015]
Substrates and products: alginate -> oligouronides [Bacillus sp. (in: Bacteria), Bacillus sp. (in: Bacteria) ATB-1015]; polymannuronate -> 4,5-unsaturated oligomannuronic acids [Bacillus sp. (in: Bacteria), Bacillus sp. (in: Bacteria) ATB-1015]
Inhibitors (-): Cu2+ (CuCl2) [Bacillus sp. (in: Bacteria)]; EDTA [Bacillus sp. (in: Bacteria)]
Subunits: monomer (1 * 41000, SDS-PAGE) [Bacillus sp. (in: Bacteria)]
Molecular weight: 39000 Da (gel filtration) [Bacillus sp. (in: Bacteria)]; 41000 Da (1 * 41000, SDS-PAGE) [Bacillus sp. (in: Bacteria)]
pH optimum: 7-8 [Bacillus sp. (in: Bacteria)]
pH range: 4-9 (pH 4.0: about 40% of maximal activity, pH 9.0: about 70% of maximal activity) [Bacillus sp. (in: Bacteria)]
Temperature optimum: 35-40 °C [Bacillus sp. (in: Bacteria)]
Temperature range: 20-60 °C (20°C: about 55% of maximal activity, 60°C: about 50% of maximal activity) [Bacillus sp. (in: Bacteria)]
pH stability: 5 (relatively stable at alkaline pH, unstable below pH 5.0) [Bacillus sp. (in: Bacteria)]
Thermal stability: 20 °C (30 min, 40% loss of activity) [Bacillus sp. (in: Bacteria)]; 60 °C (30 min, 50% loss of activity) [Bacillus sp. (in: Bacteria)]

Ertesvag, H.; Erlien, F.; Skjak-Braek, G.; Rehm, B.H.A.; Valla, S. Biochemical properties and substrate specificities of a recombinantly produced Azotobacter vinelandii alginate lyase (1998), J. Bacteriol., 180, 3779-3784.
Organisms: Azotobacter vinelandii
Protein: algL (O52195) (algL (O52195): alginate lyase precursor; recombinant)
Substrates and products: alginate -> oligouronides (alginate rich in mannuronic acids, the enzyme cleaves beta-D-mannuronic acid-beta-D-mannuronic acid bonds and beta-D-mannuronic acid-alpha-L-guluronic acid bonds but not alpha-L-guluronic acid-beta-D-mannuronic acid bonds and alpha-L-guluronic acid-alpha-L-guluronic acid-bonds); alginate -> unsaturated algino-oligosaccharides (enzyme cleaves beta-D-mannuronic acid-beta-D-mannuronic acid and beta-D-mannuronic acid-alpha-L-guluronic acid bonds but not alpha-L-guluronic acid-alpha-L-guluronic acid or alpha-L-guluronic acid-beta-D-mannuronic acid bonds)
Metals and ions: NaCl (activity is optimal at 0.35 M); Zn2+ (1 mM ZnCl2, 92% loss of activity)
Inhibitors (-): Zn2+ (1 mM ZnCl2 reduces the activity to 7.6% of the control level without Zn2+ added, 0.1 mM Zn2+ reduces the activity to 61%)
KM: 0.46 mM for alginate; 0.46 mM for alginate (alginate rich in mannuronic acid)
Post-translational modification: proteolytic modification (signal peptide is cleaved off, leaving a mature protein of 39000 Da)
Subunits: x * 39000, SDS-PAGE
Molecular weight: 39000 Da (x * 39000, SDS-PAGE)
pH optimum: 8.1-8.4
pH range: 6.7-8.4 (pH 6.7: about 50% of maximal activity, pH 8.1-8.4: optimum)
pI: 5.1 (isoelectric focusing)
Cloning: expression in Escherichia coli
Purification: partial

Muramatsu, T.; Katayose, M. A mode of action of alginate lyase from Turbo cornutus on sodium alginate (1979), Agric. Biol. Chem., 43, 287-291.
Organisms: Turbo cornutus
Substrates and products: alginate attacks preferentially mannuronate-rich moieties of the alginate molecule; products: oligouronides

Muramatsu, T. Effect of EDTA on the purification of alginate lyase from Turbo cornutus and an analysis of the digestion products by ion exchanger (1979), Agric. Biol. Chem., 43, 2611-2612.
Organisms: Turbo cornutus
Purification: addition of EDTA to the purification system improves the enzyme activity and the yield

Romeo, T.; Preston II, J. Purification and structural properties of an extracellular, (1-4)-beta-D-mannuronan-specific alginate lyase from a marine bacterium (1986), Biochemistry, 25, 8385-8391.
Organisms: uncultured marine bacterium
Protein: fermentative
Substrates and products: alginate -> oligouronides (1,4-beta-D-mannuronan block regions of alginate)
Metals and ions: requires significant levels of salt for maximal activity. Optimal activity at approximately 0.05 M with divalent cation and between 0.3 and 0.4 M with monovalent cation
Localisation: extracellular
Subunits: monomer (1 * 29000, SDS-PAGE)
Molecular weight: 29000 Da (gel filtration)
pH optimum: 7.8
pH range: 5.8-9.1 (less than 10% of maximal activity below pH 5.8 and above pH 9.1)

Romeo, T.; Preston III, J.F. Depolymerization of alginate by an extracellular alginate lyase from a marine bacterium: substrate specificity and accumulation of reaction products (1986), Biochemistry, 25, 8391-8396.
Organisms: uncultured marine bacterium
Substrates and products: alginate -> oligouronides (dimeric through hexameric uronides possessing DELTA-4,5-unsaturated nonreducing terminal residues); polymannuronate -> 4,5-unsaturated oligomannuronic acids
Localisation: extracellular

Hansen, J.B.; Nakamura, L.K. Distribution of alginate lyase activity among strains of Bacillus circulans (1985), Appl. Environ. Microbiol., 49, 1019-1021.
Organisms: Niallia circulans
Substrates and products: alginate -> oligouronides (mannuronate blocks in alginate)
Localisation: extracellular
Source tissue: culture medium
pH optimum: 7 (optimal activity near neutral pH)

Muramatsu, T. Additional evidence for substrate specificities of alginate lyase isoenzymes from Turbo cornutus (1984), Agric. Biol. Chem., 48, 811-813.
Organisms: Turbo cornutus
Protein: isoenzyme SP1 and SP2
Substrates and products: alginate -> oligouronides (mannuronate blocks in alginate)

Doubet, R.S.; Quatrano, R.S. Isolation of marine bacteria capable of producing specific lyases for alginate degradation (1982), Appl. Environ. Microbiol., 44, 754-756.
Organisms: Macrocystis pyrifera
Natural substrates and products: induced by native alginate
Substrates and products: alginate -> oligouronides (high affinity towards mannuronate-rich domains)
Localisation: cell bound

Favorov, V.V.; Vozhova, E.I.; Denisenko, V.A.; Elyakova, L.A. A study of the reaction catalysed by alginate lyase VI from the sea mollusc, Littorina sp. (1979), Biochim. Biophys. Acta, 569, 259-266.
Organisms: Littorina sp.
Substrates and products: alginate -> oligouronides (splits glycosidic bonds only between two mannuronic acid residues)
Metals and ions: Ca2+ (7.5 mM CaCl2 stimulates); Na+ (0.2 M NaCl stimulates)
pH optimum: 5.6 (in 0.05 M salt); 8-8.5 (activity stimulated by addition of 7.5 mM CaCl2 and 0.2 M NaCl)

Elyakova, L.A.; Favorov, V.V. Isolation and certain properties of alginate lyase VI from the mollusk Littorina sp. (1974), Biochim. Biophys. Acta, 358, 341-354.
Organisms: Littorina sp.
Substrates and products: alginate -> oligouronides (preferential splitting of the glycosidic bond between two mannuronide residues in the alginic acid)
Metals and ions: Ba2+ (1 mM, 55% activation); Co2+ (1 mM, 80% activation); Cs+ (1 mM, 40% activation); K+ (1 mM, 15% activation); Li+ (1 mM, 12% activation); Mg2+ (1 mM, 40% activation); NaN3 (1 mM, 20% activation); NH4+ (1 mM, 12% activation)
Inhibitors (-): Cd2+; Cu2+; dodecylsulfate; Hg2+; PCMB; Zn2+
KM: 0.19 mM for alginate
Source tissue: hepatopancreas
Molecular weight: 40000 Da (gel filtration)
pH optimum: 5.6
pH range: 5-7 (pH 5.0: about 40% of maximal activity, pH 7.0: about 25% of maximal activity)
pH stability: 4-8 (stable); 4-10 (37°C, 3 h, about 40% loss of activity at pH 4.0, about 30% loss of activity, completely stable at pH 5.0)
Thermal stability: 40 °C (pH 5.6, 1 h, stable); 50 °C (1 h, complete inactivation)
Storage: -20°C, 3 months, stable; 4°C, in presence of sodium azide, 10 days, 10% loss of activity

Mramatsu, T.; Imasato, F. The role of sulfhydryl groups of alginate lyases as evidenced by loss of activity and circular dichroic spectral change caused by chemical modification (1987), Agric. Biol. Chem., 51, 1169-1171.
Organisms: Turbo cornutus
Protein: isoenzyme SP1 and SP2
Substrates and products: polymannuronate -> 4,5-unsaturated oligomannuronic acids
Inhibitors (-): Methylmercury chloride
Source tissue: hepatopancreas

Fujiyama, K.; Maki, H.; Kinoshita, S.; Yoshida, T. Purification and characterization of the recombinant alginate lyase from Pseudomonas sp. leaked by Escherichia coli upon addition of glycine (1995), FEMS Microbiol. Lett., 126, 19-24.
Organisms: Pseudomonas sp., Pseudomonas sp. OS-ALG-9
Protein: OS-ALG-9 [Pseudomonas sp., Pseudomonas sp. OS-ALG-9]
Subunits: x * 46000, SDS-PAGE [Pseudomonas sp.]
Molecular weight: 46000 Da (x * 46000, SDS-PAGE) [Pseudomonas sp.]
Cloning: expression in Escherichia coli [Pseudomonas sp.]
Purification: recombinant enzyme [Pseudomonas sp.]

Malissard, M.; Chavagnat, F.; Duez, C.; Vacheron, M.J.; Guinand, M.; Michel, G.; Ghuysen, J.M. Overproduction and properties of the mannuronate alginate lyase AlxMB (1995), FEMS Microbiol. Lett., 126, 105-112.
Organisms: uncultured marine bacterium
Purification: recombinant enzyme

Muramatsu, T.; Sogi, T. Characterization of alginate lyases from a marine bacterium (1990), Comp. Biochem. Physiol. B, 97, 103-108.
Organisms: Pseudomonas sp.
Substrates and products: alginate -> oligouronides; polyguluronan -> ? (70% of the activity with polymannuronan); polymannuronan -> ?
Localisation: intracellular
Molecular weight: 94000 Da (gel filtration)
pH optimum: 7.5
pH stability: 6.5-8.5 (30°C, 5 min, stable)
Purification: partial

Nakada, H.I.; Sweeny, P.C. Alginic acid degradation by eliminases from abalone hepatopancreas (1967), J. Biol. Chem., 242, 845-851.
Organisms: Haliotis corrugata, Haliotis rufescens
Protein: pink abalone [Haliotis corrugata]; california red abalone [Haliotis rufescens]
Substrates and products: alginate -> oligouronides (degradation of a greater percentage of the mannuronic acid-rich fractions than of glucuronic acid-rich fractions or the original alginate) [Haliotis rufescens, Haliotis corrugata]
Metals and ions: K+ (maximal activation at 0.05 M) [Haliotis rufescens, Haliotis corrugata]; Mg2+ (maximal activation at 0.06-0.08 M) [Haliotis rufescens, Haliotis corrugata]; Mn2+ (maximal activation at 0.06-0.08 M) [Haliotis rufescens, Haliotis corrugata]; Na+ (maximal activation at 0.05 M) [Haliotis rufescens, Haliotis corrugata]
Source tissue: hepatopancreas [Haliotis rufescens, Haliotis corrugata]
pH optimum: 7.4-7.6 [Haliotis rufescens, Haliotis corrugata]
Stability: inactivated by repeated freezing and thawing [Haliotis rufescens, Haliotis corrugata]
Storage: -15°C, 4 months, stable [Haliotis rufescens, Haliotis corrugata]

Nisizawa, K.; Fujibayashi, S.; Kashiwabara, Y. Alginate lyases in the hepatopancreas of a marine mollusc, Dolabella auricula Solander (1968), J. Biochem., 64, 25-37.
Organisms: Dolabella auricularia
Protein: Solander
Substrates and products: alginate -> oligouronides (mannuronic acid-rich alginate, the degree of degradation of alginate is roughly proportional to the mannuronic acid content); polymannuronide -> ?
Source tissue: hepatopancreas

Wong, T.Y.; Preston, L.A.; Schiller, N.L. Alginate lyase: review of major sources and enzyme characteristics, structure-function analysis, biological roles, and applications (2000), Annu. Rev. Microbiol., 54, 289-340.
Organisms: Alginovibrio aquatilis, Aplysia depilans, Asteromyces cruciatus, Azotobacter chroococcum 4A1M, Azotobacter phage A22, Azotobacter phage A31, Azotobacter vinelandii phage, Bacillus sp. (in: Bacteria), Bacillus sp. (in: Bacteria) ATB-1015, Colpomenia sinuosa, Corollospora intermedia, Dictyopteris pacifica, Dollabella auricola, Eisenia bicyclis, Endarachne binghamiae, Fucus spp., Haliotis tuberculata, Ishige sp., Littorina sp., Paradendryphiella arenariae, Paradendryphiella salina, Pseudomonas aeruginosa, Pseudomonas aeruginosa FRDI, Pseudomonas putida, Pseudomonas syringae, Sargassum sagamianum, Spisula solidissima, Stenotrophomonas maltophilia, Azotobacter chroococcum, Azotobacter vinelandii, Chlorella virus, Choromytilus meridionalis, Perna perna, Cobetia marina, Haliotis corrugata, Laminaria digitata, Pelvetia canaliculata, Undaria pinnatifida, Niallia circulans, Photobacterium sp., Pseudoalteromonas elyakovii, Pseudomonas alginovora, Pseudomonas alginovora XO17, Sphingomonas sp., Turbo cornutus, uncultured bacterium, uncultured bacterium Alg-A, Vibrio sinaloensis, Vibrio sinaloensis Alg-A, Vibrio alginolyticus
Protein: algL (O50660) [Azotobacter chroococcum]; algL (O52195), algE7 (Q9ZFG9) (algE7 (Q9ZFG9): bifunctional enzyme, also possesses epimerase activity) [Azotobacter vinelandii]; orf2 (Q9QT64) [Chlorella virus]; marine mussel [Choromytilus meridionalis, Perna perna]; algL (Q9ZNB7) [Cobetia marina]; abalone, alginase I [Haliotis corrugata]; brown algae [Laminaria digitata, Pelvetia canaliculata, Undaria pinnatifida]; strain JBH2, strain 1351, groups 3,4,5,8 [Niallia circulans]; alxM (P39049) (strain ATCC 433367, marine bacterium) [Photobacterium sp.]; aly (Q9Z6D6) (extracellular isozyme; several isozymes with homo- or heterogenous substrate specificities) [Pseudoalteromonas elyakovii]; aly (Q59639) (constitutive enzyme expression, recombinant enzyme) [Pseudomonas alginovora, Pseudomonas alginovora XO17]; isozymes ALY I-III [Sphingomonas sp.]; 2 isozymes [Turbo cornutus]; Alg-A [uncultured bacterium, uncultured bacterium Alg-A, Vibrio sinaloensis, Vibrio sinaloensis Alg-A]; strain ATCC 17749 [Vibrio alginolyticus]
Reaction and mechanism: R2-beta-D-mannuronic acid-R1 = R2-OH + 4-deoxy-alpha-L-erythro-hex-4-enopyranuronosyl-R1 (beta-elimination mechanism, substrate binding and catalytic site) [Pseudomonas aeruginosa, Pseudomonas putida, Bacillus sp. (in: Bacteria), Niallia circulans, Pseudomonas syringae, Spisula solidissima, Azotobacter vinelandii phage, Turbo cornutus, Paradendryphiella salina, Littorina sp., Haliotis corrugata, Stenotrophomonas maltophilia, Vibrio alginolyticus, Laminaria digitata, Azotobacter chroococcum, Haliotis tuberculata, Sphingomonas sp., Pseudoalteromonas elyakovii, Azotobacter vinelandii, Chlorella virus, Pelvetia canaliculata, Undaria pinnatifida, Dollabella auricola, Choromytilus meridionalis, Perna perna, Pseudomonas alginovora, Colpomenia sinuosa, Eisenia bicyclis, Endarachne binghamiae, Fucus spp., Ishige sp., Sargassum sagamianum, Dictyopteris pacifica, Aplysia depilans, Alginovibrio aquatilis, Photobacterium sp., Cobetia marina, Vibrio sinaloensis, Azotobacter phage A31, Azotobacter phage A22, Asteromyces cruciatus, Corollospora intermedia, Paradendryphiella arenariae]
Natural substrates and products: acetyl-beta1,4-D-mannuronic acid -> ? [Azotobacter phage A22]; alginate -> unsaturated algino-oligosaccharides (a heteropolymer consisiting of beta1,4-D-mannuronic acid and alpha1,4-L-guluronic acid) [Pseudomonas aeruginosa, Paradendryphiella salina, Haliotis corrugata, Endarachne binghamiae, Azotobacter vinelandii]; alginate -> unsaturated algino-oligosaccharides (a heteropolymer consisting of beta1,4-D-mannuronic acid and alpha1,4-L-guluronic acid) [Pseudomonas aeruginosa, Pseudomonas putida, Bacillus sp. (in: Bacteria), Niallia circulans, Pseudomonas syringae, Spisula solidissima, Azotobacter vinelandii phage, Turbo cornutus, Littorina sp., Stenotrophomonas maltophilia, Vibrio alginolyticus, Laminaria digitata, Azotobacter chroococcum, Haliotis tuberculata, Sphingomonas sp., Pseudoalteromonas elyakovii, Chlorella virus, Pelvetia canaliculata, Undaria pinnatifida, Dollabella auricola, Choromytilus meridionalis, Perna perna, Pseudomonas alginovora, Colpomenia sinuosa, Eisenia bicyclis, Fucus spp., Ishige sp., Sargassum sagamianum, Dictyopteris pacifica, Aplysia depilans, Alginovibrio aquatilis, Photobacterium sp., Cobetia marina, Vibrio sinaloensis, Azotobacter vinelandii, Azotobacter phage A31, Asteromyces cruciatus, Corollospora intermedia, Paradendryphiella arenariae, Pseudomonas alginovora XO17, Vibrio sinaloensis Alg-A, Bacillus sp. (in: Bacteria) ATB-1015, Azotobacter chroococcum 4A1M]; biological function of the enzyme [Pseudomonas putida, Bacillus sp. (in: Bacteria), Niallia circulans, Pseudomonas syringae, Spisula solidissima, Azotobacter vinelandii phage, Turbo cornutus, Paradendryphiella salina, Littorina sp., Stenotrophomonas maltophilia, Vibrio alginolyticus, Laminaria digitata, Azotobacter chroococcum, Haliotis tuberculata, Sphingomonas sp., Pseudoalteromonas elyakovii, Chlorella virus, Pelvetia canaliculata, Undaria pinnatifida, Dollabella auricola, Perna perna, Pseudomonas alginovora, Colpomenia sinuosa, Eisenia bicyclis, Endarachne binghamiae, Fucus spp., Ishige sp., Sargassum sagamianum, Dictyopteris pacifica, Aplysia depilans, Alginovibrio aquatilis, Photobacterium sp., Cobetia marina, Vibrio sinaloensis, Azotobacter vinelandii, Azotobacter phage A31, Azotobacter phage A22, Asteromyces cruciatus, Corollospora intermedia, Paradendryphiella arenariae, Pseudomonas alginovora XO17, Vibrio sinaloensis Alg-A, Bacillus sp. (in: Bacteria) ATB-1015, Azotobacter chroococcum 4A1M]; biological function of the enzyme, Pseudomonas aeruginosa produces a bacterial alginate which seems to be necessary for cell attachment to the capsule-like biofilm build in lung of infected humans suffering cystic fibrosis [Pseudomonas aeruginosa, Pseudomonas aeruginosa FRDI]
Substrates and products: acetylated poly-beta1,4-D-mannuronic acid -> ? (endolytic activity) [Photobacterium sp.]; alginate -> unsaturated algino-oligosaccharides (a complex heteropolymer consisiting of beta1,4-D-mannuronic acid and alpha1,4-L-guluronic acid, depolymerization, substrate structure, overview) [Azotobacter vinelandii]; alginate -> unsaturated algino-oligosaccharides (a complex heteropolymer consisting of beta1,4-D-mannuronic acid and alpha1,4-L-guluronic acid, depolymerization, substrate structure, overview) [Pseudomonas syringae, Azotobacter vinelandii, Chlorella virus, Pseudomonas alginovora, Colpomenia sinuosa, Endarachne binghamiae, Fucus spp., Ishige sp., Aplysia depilans, Cobetia marina, Azotobacter phage A31, Asteromyces cruciatus, Corollospora intermedia, Paradendryphiella arenariae, Pseudomonas alginovora XO17]; alginate -> unsaturated algino-oligosaccharides (endolytic activity, a complex heteropolymer consisiting of beta1,4-D-mannuronic acid and alpha1,4-L-guluronic acid, depolymerization, substrate structure, overview) [Pseudomonas aeruginosa, Paradendryphiella salina, Haliotis corrugata, Pseudomonas aeruginosa FRDI]; alginate -> unsaturated algino-oligosaccharides (endolytic activity, a complex heteropolymer consisting of beta1,4-D-mannuronic acid and alpha1,4-L-guluronic acid, depolymerization, substrate structure, overview) [Pseudomonas aeruginosa, Pseudomonas putida, Bacillus sp. (in: Bacteria), Niallia circulans, Spisula solidissima, Azotobacter vinelandii phage, Stenotrophomonas maltophilia, Vibrio alginolyticus, Laminaria digitata, Sphingomonas sp., Azotobacter chroococcum, Pelvetia canaliculata, Undaria pinnatifida, Eisenia bicyclis, Sargassum sagamianum, Dictyopteris pacifica, Alginovibrio aquatilis, Photobacterium sp., Vibrio sinaloensis, Vibrio sinaloensis Alg-A, Bacillus sp. (in: Bacteria) ATB-1015]; alginate -> unsaturated algino-oligosaccharides (endolytic activity, intracellular isozymes also show hydrolase activity on alginate, a complex heteropolymer consisting of beta1,4-D-mannuronic acid and alpha1,4-L-guluronic acid, depolymerization, substrate structure, overview) [Pseudoalteromonas elyakovii]; alginate -> unsaturated algino-oligosaccharides (endolytic activity, preference for M-M linkages, a complex heteropolymer consisting of beta1,4-D-mannuronic acid and alpha1,4-L-guluronic acid, depolymerization, substrate structure, overview) [Littorina sp., Dollabella auricola]; alginate -> unsaturated algino-oligosaccharides (endolyticc activity, enzyme prefers to cleave G-M and M-M linkages, a complex heteropolymer consisting of beta1,4-D-mannuronic acid and alpha1,4-L-guluronic acid, depolymerization, substrate structure, overview) [Haliotis tuberculata]; alginate -> unsaturated algino-oligosaccharides (enzyme prefers to cleave M-M linkages, a complex heteropolymer consisting of beta1,4-D-mannuronic acid and alpha1,4-L-guluronic acid, depolymerization, substrate structure, overview) [Turbo cornutus]; alginate -> unsaturated algino-oligosaccharides (weak activity, a complex heteropolymer consisting of beta1,4-D-mannuronic acid and alpha1,4-L-guluronic acid, depolymerization, substrate structure, overview) [Choromytilus meridionalis, Perna perna]; assay methods, overview [Pseudomonas syringae, Spisula solidissima, Littorina sp., Stenotrophomonas maltophilia, Laminaria digitata, Azotobacter chroococcum, Sphingomonas sp., Chlorella virus, Pelvetia canaliculata, Undaria pinnatifida, Dollabella auricola, Photobacterium sp., Azotobacter chroococcum 4A1M]; assay methods, overview, cleaves M-M and M-G linkages, but not G-GM linkages [Azotobacter vinelandii]; assay methods, overview, enzyme from strain CFI/MI possesses 6 subsites and preferably cleaves M-M linkages [Pseudomonas aeruginosa, Pseudomonas aeruginosa FRDI]; cleaves G-MM and G-GM linkages, but nt G-GM linkages [Azotobacter vinelandii]; endolytic activity [Niallia circulans, Azotobacter vinelandii phage]; endolytic activity, the enzyme possesses 5 subsites in its catalytic center, assay methods, overview [Turbo cornutus]
Substrates and products: enzyme from strain CFI/MI possesses 6 subsites and preferably cleaves M-M linkages [Pseudomonas aeruginosa, Pseudomonas aeruginosa FRDI]; preference of M-MM or MM-M cleavage sequences [Vibrio sinaloensis, Vibrio sinaloensis Alg-A]; the enzyme from strain H-4 shows multiple substrate specificities, assay methods, overview [Pseudoalteromonas elyakovii]; the enzyme possesses 5 subsites in its catalytic center, assay methods, overview [Haliotis tuberculata]; poly-acetyl-beta1,4-D-mannuronic acid -> ? [Pseudomonas putida, Azotobacter vinelandii phage, Stenotrophomonas maltophilia, Azotobacter vinelandii, Azotobacter phage A31]; poly-alpha1,4-L-guluronic acid -> 4-deoxy-alpha-L-erythro-hex-4-enuronosyl-alpha-1,4-oligo-L-guluronate + L-guluronate [Bacillus sp. (in: Bacteria), Colpomenia sinuosa, Eisenia bicyclis, Endarachne binghamiae, Ishige sp., Azotobacter vinelandii, Bacillus sp. (in: Bacteria) ATB-1015]; poly-alpha1,4-L-guluronic acid -> 4-deoxy-alpha-L-erythro-hex-4-enuronosyl-alpha-1,4-oligo-L-guluronate + L-guluronate (weak activity in strain 1351) [Niallia circulans]; poly-alpha1,4-L-guluronic acid -> ? (endolytic activity, extra- and intracellular isozymes) [Pseudoalteromonas elyakovii]; poly-beta1,4-D-mannuronic acid -> 4-deoxy-alpha-L-erythro-hex-4-enuronosyl-beta-1,4-oligo-D-mannuronate + D-mannuronate [Pseudomonas putida, Pseudomonas syringae, Spisula solidissima, Turbo cornutus, Haliotis corrugata, Stenotrophomonas maltophilia, Haliotis tuberculata, Sphingomonas sp., Azotobacter vinelandii, Azotobacter chroococcum, Chlorella virus, Pelvetia canaliculata, Undaria pinnatifida, Pseudomonas alginovora, Colpomenia sinuosa, Eisenia bicyclis, Endarachne binghamiae, Ishige sp., Sargassum sagamianum, Dictyopteris pacifica, Aplysia depilans, Cobetia marina, Vibrio sinaloensis, Pseudomonas alginovora XO17, Vibrio sinaloensis Alg-A]; poly-beta1,4-D-mannuronic acid -> 4-deoxy-alpha-L-erythro-hex-4-enuronosyl-beta-1,4-oligo-D-mannuronate + D-mannuronate (weak activity) [Choromytilus meridionalis, Perna perna]; poly-beta1,4-D-mannuronic acid -> 4-deoxy-alpha-L-erythro-hex-4-enuronosyl-beta-1,4-oligo-D-mannuronate + D-mannuronate (low activity) [Laminaria digitata]; poly-beta1,4-D-mannuronic acid -> 4-deoxy-alpha-L-erythro-hex-4-enuronosyl-beta-1,4-oligo-D-mannuronate + D-mannuronate (deacetylated) [Bacillus sp. (in: Bacteria), Bacillus sp. (in: Bacteria) ATB-1015]; poly-beta1,4-D-mannuronic acid -> 4-deoxy-alpha-L-erythro-hex-4-enuronosyl-beta-1,4-oligo-D-mannuronate + D-mannuronate (endolytic activity) [Vibrio alginolyticus, Azotobacter chroococcum]; poly-beta1,4-D-mannuronic acid -> 4-deoxy-alpha-L-erythro-hex-4-enuronosyl-beta-1,4-oligo-D-mannuronate + D-mannuronate (nonacetylated) [Pseudomonas aeruginosa, Pseudomonas aeruginosa FRDI]; poly-beta1,4-D-mannuronic acid -> 4-deoxy-alpha-L-erythro-hex-4-enuronosyl-beta-1,4-oligo-D-mannuronate + D-mannuronate (preference for M-M linkages) [Littorina sp., Dollabella auricola]; poly-beta1,4-D-mannuronic acid -> 4-deoxy-alpha-L-erythro-hex-4-enuronosyl-beta-1,4-oligo-D-mannuronate + D-mannuronate (strain JBH2: deacetylated) [Niallia circulans, Paradendryphiella salina]; poly-beta1,4-D-mannuronic acid -> ? (endolytic activity, extra- and intracellular isozymes) [Pseudoalteromonas elyakovii]
Metals and ions: Ba2+ (activating) [Littorina sp.]; Ca2+ [Bacillus sp. (in: Bacteria), Niallia circulans]; Ca2+ (required) [Pelvetia canaliculata]; Ca2+ (activating) [Paradendryphiella salina]; Ca2+ (at 1 mM, strain 4A1M) [Azotobacter chroococcum]; Ca2+ (at 7.5 mM) [Littorina sp.]; Ca2+ (cations are required) [Undaria pinnatifida]; Ca2+ (isozyme SP2) [Turbo cornutus]; CaCl2 (optimal at 5-10 mM) [Vibrio alginolyticus]; Co2+ [Bacillus sp. (in: Bacteria)]; Co2+ (activating) [Littorina sp.]; Cs+ [Alginovibrio aquatilis]; K+ [Alginovibrio aquatilis]; K+ (activating) [Azotobacter chroococcum]; K+ (cations are required for activity) [Haliotis corrugata]; K+ (extracellular isozyme) [Pseudoalteromonas elyakovii]; Li+ [Alginovibrio aquatilis]; Mg2+ [Pseudomonas aeruginosa, Niallia circulans]; Mg2+ (activating) [Paradendryphiella salina, Littorina sp., Azotobacter chroococcum]; Mg2+ (cations are required for activity) [Haliotis corrugata]; Mg2+ (extracellular isozyme) [Pseudoalteromonas elyakovii]; Mn2+ [Bacillus sp. (in: Bacteria)]; Mn2+ (activating) [Paradendryphiella salina]; Mn2+ (cations are required for activity) [Haliotis corrugata]; no metal ion requirement [Aplysia depilans]; no requirement for divalent cations [Azotobacter vinelandii, Alginovibrio aquatilis]; Na+ [Pseudomonas aeruginosa, Spisula solidissima, Alginovibrio aquatilis]; Na+ (required) [Azotobacter vinelandii]; Na+ (activating) [Azotobacter chroococcum]; Na+ (cations are required for activity) [Haliotis corrugata]; Na+ (extracellular isozyme) [Pseudoalteromonas elyakovii]; Na2HPO4 (optimal at 1% w/v) [Paradendryphiella salina]; NaCl (required for activity) [Littorina sp.]; NaCl (0.05-0.075 M required for activity) [Spisula solidissima, Turbo cornutus, Haliotis corrugata]; NaCl (0.1-0.2 M required for activity) [Haliotis tuberculata]; NaCl (0.5 M required) [Vibrio sinaloensis]; Rb+ [Alginovibrio aquatilis]; Zn2+ (activating) [Paradendryphiella salina]
Activators (+): alginate (stimulates the expression of extracellular isozyme, but not of the intracellular isozymes) [Pseudoalteromonas elyakovii]; Ca2+ [Paradendryphiella arenariae]; Ca2+ (required) [Chlorella virus]; K+ [Haliotis tuberculata]; Mg2+ [Haliotis tuberculata, Paradendryphiella arenariae]; Na+ [Haliotis tuberculata]; Na2HPO4 [Paradendryphiella arenariae]
Inhibitors (-): Na+ (at 1% w/v) [Paradendryphiella arenariae]
Specific activity: assay methods, overview [Pseudomonas aeruginosa, Pseudomonas putida, Bacillus sp. (in: Bacteria), Niallia circulans, Paradendryphiella salina, Haliotis corrugata, Vibrio alginolyticus, Haliotis tuberculata, Azotobacter chroococcum, Choromytilus meridionalis, Perna perna, Pseudomonas alginovora, Colpomenia sinuosa, Eisenia bicyclis, Endarachne binghamiae, Fucus spp., Ishige sp., Sargassum sagamianum, Dictyopteris pacifica, Aplysia depilans, Alginovibrio aquatilis, Cobetia marina, Vibrio sinaloensis, Azotobacter vinelandii, Azotobacter phage A31, Azotobacter phage A22, Asteromyces cruciatus, Corollospora intermedia, Paradendryphiella arenariae]; assay methods, overview, endolytic activity [Azotobacter vinelandii phage]
Localisation: cell wall (bound) [Fucus spp.]; cytoplasm [Sphingomonas sp.]; extracellular [Bacillus sp. (in: Bacteria), Niallia circulans, Azotobacter vinelandii phage, Paradendryphiella salina, Vibrio alginolyticus, Alginovibrio aquatilis, Photobacterium sp., Vibrio sinaloensis, Azotobacter phage A31, Azotobacter phage A22, Corollospora intermedia, Paradendryphiella arenariae]; extracellular (secretion) [Turbo cornutus, Littorina sp., Haliotis corrugata, Haliotis tuberculata, Dollabella auricola]; extracellular (constitutive expression) [Pseudoalteromonas elyakovii]; extracellular (strain 4A1M) [Azotobacter chroococcum]; intracellular [Pseudomonas putida, Stenotrophomonas maltophilia, Laminaria digitata, Pelvetia canaliculata, Pseudomonas alginovora, Cobetia marina, Asteromyces cruciatus]; intracellular (recombinant enzyme) [Pseudomonas aeruginosa]; intracellular (constitutive expression, intracellular isozymes also show hydrolase activity on alginate) [Pseudoalteromonas elyakovii]; periplasm [Pseudomonas aeruginosa, Azotobacter vinelandii, Azotobacter chroococcum, Photobacterium sp.]
Source tissue: crystalline style [Choromytilus meridionalis, Perna perna]; frond [Colpomenia sinuosa, Eisenia bicyclis, Endarachne binghamiae, Ishige sp., Sargassum sagamianum, Dictyopteris pacifica]; frond tip [Undaria pinnatifida]; gut [Aplysia depilans]; hepatopancreas [Littorina sp., Haliotis corrugata, Haliotis tuberculata, Dollabella auricola]; midgut [Turbo cornutus]; strain H-4, can grow on alginate as sole carbon source [Pseudoalteromonas elyakovii]; soft body part [Spisula solidissima]; style [Spisula solidissima]
Subunits: structural analysis [Sphingomonas sp.]
Molecular weight: 23000 Da (about, strain 4A1M) [Azotobacter chroococcum]; 24000 Da [Pseudomonas alginovora]; 25000 Da (ALY-II) [Sphingomonas sp.]; 29000 Da [Vibrio sinaloensis]; 30000 Da [Photobacterium sp.]; 30000-35000 Da [Azotobacter vinelandii phage]; 32000 Da (both isozymes) [Turbo cornutus]; 32000 Da (extracellular isozyme) [Pseudoalteromonas elyakovii]; 34000 Da [Haliotis tuberculata]; 35000-42000 Da [Azotobacter phage A31]; 38000 Da (ALY-III) [Sphingomonas sp.]; 39000 Da [Azotobacter vinelandii, Chlorella virus, Cobetia marina]; 39000 Da (from strain FRDI) [Pseudomonas aeruginosa]; 39000-41000 Da [Bacillus sp. (in: Bacteria)]; 40000 Da [Littorina sp.]; 43000 Da [Azotobacter chroococcum]; 43500 Da (recombinant enzyme) [Pseudomonas aeruginosa]; 47000 Da [Vibrio alginolyticus]; 60000 Da (ALY-I) [Sphingomonas sp.]; 74000 Da [Undaria pinnatifida]; 110000 Da [Alginovibrio aquatilis]
pH optimum: 5-6 [Paradendryphiella salina]; 5.6 (in presence of 0.05 M NaCl) [Littorina sp.]; 5.8 (strain JBH2) [Niallia circulans]; 6 [Paradendryphiella arenariae]; 6 (about) [Spisula solidissima]; 6 (strain 4A1M) [Azotobacter chroococcum]; 7-7.5 (intracellular isozyme) [Pseudoalteromonas elyakovii]; 7-8 [Dollabella auricola]; 7 [Pseudomonas aeruginosa]; 7 (about, groups 3,4,5,8) [Niallia circulans]; 7.4-7.6 [Haliotis corrugata]; 7.5 [Bacillus sp. (in: Bacteria), Pelvetia canaliculata, Azotobacter phage A22]; 7.5 (extracellular isozyme) [Pseudoalteromonas elyakovii]; 7.5-8.5 [Pseudomonas alginovora]; 7.5-8 [Sphingomonas sp.]; 7.5-9.2 (isozyme SP1) [Turbo cornutus]; 7.7 [Azotobacter vinelandii phage, Undaria pinnatifida]; 7.7-7.8 [Pseudomonas putida, Stenotrophomonas maltophilia]; 7.7-9.4 (isozyme SP2) [Turbo cornutus]; 8 [Haliotis tuberculata, Alginovibrio aquatilis]; 8-8.5 (in presence of 0.2 M NaCl) [Littorina sp.]; 8.1-8.4 [Azotobacter vinelandii]; 8.2 [Vibrio alginolyticus]; 9.6 [Aplysia depilans]; 10.5 [Chlorella virus]